BDKRB2: pathway-derived functional interactions
Reactome functional interaction network. Organism: Homo sapiens.

BDKRB2 is acted on by [catalysis, shared input] CYSLTR1, CYSLTR2.
BDKRB2 is acted on by [expression control] SP1.
BDKRB2 is functionally linked, without direction, to [same complex, shared input] GNA11, GNA14, GNA15, GNAI1, GNAI2, GNAI3, GNAQ, GNAT3, GNB1, GNG10, GNG12, GNG13, GNG2, GNG3, GNG4, GNG5, GNG7, GNG8, GNGT1, GNGT2, KNG1.
BDKRB2 is inhibited by (-) [inhibition] GPSM1, GPSM3.